Ortholog: 4-O-dimethylallyl-L-tyrosine synthase
KEGG ortholog K21339
Symbol: SIRD
EC: 2.5.1.122

## Functional classification
  KEGG Orthology (KO) > Not Included in Pathway or Brite > Unclassified: metabolism > Enzymes with EC numbers
  Enzymes > 2. Transferases > 2.5  Transferring alkyl or aryl groups, other than methyl groups > 2.5.1  Transferring alkyl or aryl groups, other than methyl groups (only sub-subclass identified to date) > 2.5.1.122  4-O-dimethylallyl-L-tyrosine synthase

## References
  Kremer A and Li SM. A tyrosine O-prenyltransferase catalyses the first pathway-specific step in the biosynthesis of sirodesmin PL. Microbiology 156:278-86 (2010) doi:10.1099/mic.0.033886-0
